Organism: Drosophila melanogaster

Steps in order:

Step 1. Palmitoylation
Reaction: Wg => Wg {palmitoylated}
Compartment: endoplasmic reticulum
Enzyme or catalyst: Porcupine [integral component of endoplasmic reticulum membrane]
PMID: 8985181
Next: step 2

Step 2. Translocation
Reaction: Wg {palmitoylated} [endoplasmic reticulum] => Wg {palmitoylated} [extracellular]
PMID: 15473860

Genes (2): por, wg

Pathway: Wnt secretory pathway (Drosophila) ( Drosophila Wingless/Wnt signaling pathway Diagram )
INOH (Pathway Commons 12) MI0018725

PMID: 15473860